NEK9 (Homo sapiens): relations recorded in HumanCyc
Pathway Commons derived these pairs by rule from the database's reactions. Any PMIDs belong to those reactions, and may not test the pair.

NEK9 catalyses a step that follows the step catalysed by OGA [PMID 11788610].